MNXR130208: dipeptidyl-peptidase IV

Reaction: L-alanine (MNXM1105732) + glycyl-L-proline (MNXM727167) = Gly-Pro-Ala (MNXM167854) + H2O (WATER)
Mass and charge balanced.
Compounds:
- L-alanine (MNXM1105732; chebi:57972), C3H7NO2, charge 0, SMILES C[C@H]([NH3+])C(=O)[O-]
- glycyl-L-proline (MNXM727167; chebi:73779), C7H12N2O3, charge 0, SMILES [NH3+]CC(=O)N1CCC[C@H]1C(=O)[O-]
- Gly-Pro-Ala (MNXM167854; sabiorkM:26148), C10H17N3O4, charge 0, SMILES CC(N=C(O)C1CCCN1C(=O)CN)C(=O)O
- H2O (WATER; mnx:WATER), H2O, charge 0, SMILES [H]O[H]
EC numbers: 3.4.14.5 (dipeptidyl-peptidase IV)

The same reaction in each source database:
- SABIO-RK 10993: H2O + Gly-Pro-Ala = L-Alanine + Gly-Pro
